ZNF329
Organism: Homo sapiens
Identifier: Q86UD4
Protein name: Zinc finger protein 329

Regulation collected from pathway and interaction resources:
1. Binding partners, no direction known: CEP70 [HuRI, IntAct; PMID 25416956, 31515488, 32296183]; MTUS2 [HuRI, IntAct; PMID 31515488, 32296183]; SMAD3 [HPRD, SPIKE; PMID 15231748]

Intercellular roles and location: intracellular